The 6 TMS Chlamydial Protein (C6P) Family (TC 9.B.53)

Transporter Classification Database family. Class 9: Incompletely Characterized Transport Systems; subclass 9.B: Putative transport proteins.

Proteins of the C6P family have 6TMSs in a 2+2+2 arrangement. They appear to be present only in Chlamydia.